# BEN domain-containing protein 6
KEGG ortholog K27847
Symbol: BEND6

[Genes in model organisms]
* Homo sapiens (human): BEND6
